EC 4.2.1.B28: tetrahymanol synthase (hopene) (BRENDA)

Banta, A.B.; Wei, J.H.; Welander, P.V. A distinct pathway for tetrahymanol synthesis in bacteria (2015), Proc. Natl. Acad. Sci. USA, 112, 13478-13483.
Organisms: Methylotuvimicrobium alcaliphilum, Methylotuvimicrobium alcaliphilum DSM 19304 / NCIMB 14124 / VKM B-2133 / 20Z, Rhodopseudomonas palustris, Rhodopseudomonas palustris TIE-1
Protein: MEALZ_1626 (G4SZH3) [Methylotuvimicrobium alcaliphilum, Methylotuvimicrobium alcaliphilum DSM 19304 / NCIMB 14124 / VKM B-2133 / 20Z]; B3QED8 [Rhodopseudomonas palustris, Rhodopseudomonas palustris TIE-1]
Natural substrates and products: the enzyme catalyzes steps in the synthesis of tetrahymanol from hopene [Rhodopseudomonas palustris, Methylotuvimicrobium alcaliphilum, Rhodopseudomonas palustris TIE-1, Methylotuvimicrobium alcaliphilum DSM 19304 / NCIMB 14124 / VKM B-2133 / 20Z]
Substrates and products: hopene + H2O -> tetrahymanol [Rhodopseudomonas palustris, Rhodopseudomonas palustris TIE-1]
Function: evolution (tetrahymanol synthase (Ths) is found in a variety of bacterial genomes, including aerobic methanotrophs, nitrite-oxidizers, and sulfate-reducers, and in a subset of aquatic and terrestrial metagenomes. The potential to produce tetrahymanol is more widespread in the bacterial domain than previously thought. Ths is not encoded in any eukaryotic genomes, nor is it homologous to eukaryotic squalene-tetrahymanol cyclase (EC 4.2.1.123), which catalyzes the cyclization of squalene directly to tetrahymanol) [Rhodopseudomonas palustris, Methylotuvimicrobium alcaliphilum]; hopanoids, tetrahymanol, and sterol structures observed in Methylomicrobium alcaliphilum strain 20Z, overview [Methylotuvimicrobium alcaliphilum]; physiological function (tetrahymanol, whose catalysis is synthesized by tetrahymanol synthase, is a polycyclic triterpenoid lipid. Enzyme tetrahymanol synthase (Ths) functions on hopenes rather than squalene, it first demethylates squalene to form C23-norsqualene, which is then converted to a demethyl derivative of tetrahymanol by squalene-hopene cyclase (Shc, EC 5.4.99.17). This pathway requires the addition of a methyl group at C-23 to form tetrahymanol. Enzyme Shc cyclizes squalene to diploptene, and Ths then expands the E ring to form tetrahymanol, overview) [Rhodopseudomonas palustris, Methylotuvimicrobium alcaliphilum]
Variants: construction of a DELTAths deletion mutant, functional complementation by expression of gene Rpal_0860, encoding wild-type Ths, and gene shc from Methylomicrobium alcaliphilum strain 20Z [Methylotuvimicrobium alcaliphilum]
Cloning: gene MEALZ_1626 or rhs, sequence comparisons and phylogenetic analysis, phylogenetics and metagenomics, recombinant expression in Methylococcus capsulatus Bath strains [Methylotuvimicrobium alcaliphilum]; gene Rpal_0860 or ths, sequence comparisons and phylogenetic analysis, phylogenetics and metagenomics, recombinant expression in and functional complementation of DELTAths deletion mutant strain of Methylomicrobium alcaliphilum [Rhodopseudomonas palustris]
Names used: MEALZ_1626 [Methylotuvimicrobium alcaliphilum]; Rpal_0860 [Rhodopseudomonas palustris]; Ths [Rhodopseudomonas palustris, Methylotuvimicrobium alcaliphilum]